Pathway: N-glycan degradation
Organism: Aspergillus niger

Class: Glycan metabolism

Member: Beta-mannosidase A, gene mndA, UniProt Q9UUZ3, EC 3.2.1.25
  Hydrolysis of terminal, non-reducing beta-D-mannose residues in beta-D-mannosides. PMID:10553664, PMID:11358516
  Location: Secreted
  Function: Exoglycosidase that cleaves the single beta-linked mannose residue from the non-reducing end of beta-mannosidic oligosaccharides of various complexity and length. Involved in the degradation of polymeric mannan and galactomannan. Releases the terminal mannose residue from mannobiose and mannotriose, as well as from galactosyl-mannobiose (GM2), galactosyl-mannotriose (GM3) and di-galactosyl-mannopentaose (G2M5).
  Evidence for the pathway: by similarity
